Targets for lithium’s neuroprotective effects
The role of lithium in the treatment of bipolar disorder: convergent evidence for neurotrophic effects as a unifying hypothesis. Rodrigo Machado-Vieira, et al. Bipolar Disord. ;11(Suppl 2):92-109. PMC2800957, F1

Targets for lithium’s neuroprotective effects. Targets shown in orange are mainly pro-apoptotic proteins/receptors; lithium either significantly downregulates these proteins or decreases their expression. Anti-apoptotic proteins are showed in blue. Lithium increases their expression and/or levels, thus inducing neuroprotective and neurotrophic effects. Activation of brain neurotransmitter-coupled G-proteins induces PLC hydrolysis of PIP2 to IP3 and DAG (not shown), which activates PKC. IP3 binds to the IP3R, thus inducing the release of ER calcium stores. Increased intracellular calcium levels have been described in bipolar disorder and may increase the risk of apoptosis. The neuroprotective protein Bcl-2 downregulates ER calcium release through an IP3R-dependent mechanism. The same effect is induced by lithium treatment, which also increases Bcl-2 levels. IP3 is recycled by IMPase, another of lithium’s targets. Cellular signaling through Wnt glycoproteins and frizzled receptors result in GSK-3β inhibition, a critical cellular target and effector for diverse proteins. Inhibition of GSK-3β prevents β-catenin phosphorylation and stimulates its translocation to the nucleus, thus targeting transcription of specific genes activating neurotrophic effects and synaptogenesis. Activation of the BDNF receptor (Trk-B) activates the ERK/MAPK pathway, which inhibits GSK-3β and BAD. Activation of the ERK/MAPK pathway by BDNF increases the expression of nuclear CREB, which facilitates the expression of neurotrophic/neuroprotective proteins such as Bcl-2 and BDNF. BDNF also activates the PI3K pathway, which indirectly inhibits GSK-3β and BAD. Mitochondrial Bcl-2 and Bcl-xl also inhibit pro-apoptotic activation of BAD, as well as consequent mitochondrial increase of calcium influx and cytochrome C release. Bcl-2 = B-cell lymphoma-2; BDNF = brain-derived neurotrophic factor; Ca2+ = calcium; CREB = cAMP response element binding protein; Cyt C = cytochrome C; DAG = diacylglycerol; ER = endoplasmic reticulum; ERK = extracellular regulated kinase; GSK = glycogen-synthase kinase; IMPase = inositol monophosphatase; IP3 = inositol 1,4,5-triphosphate 3; IP3R = inositol 1,4,5-triphosphate 3 receptor; Mg2+ = magnesium; MAPK = mitogen activated protein kinase; NMDA = N-methyl D-aspartate; NT = neurotransmitter; PI3K = phosphatidylinositol-3 kinase; PIP2 = phosphoinositide 4,5-biphosphate; PKC = protein kinase C; PLC = phospholipase C; PTP = permeability membrane pore; TrkB = tyrosine receptor kinase B.

Candidate Homo sapiens genes, from OCR of the figure and alias matching: BDNF, MARCKS, BAD, CTNNB1
Candidate Mus musculus genes, from OCR of the figure and alias matching: nt, Bdnf, Marcks, Bad, Ctnnb1
